Candidate Homo sapiens genes, from OCR of the figure and alias matching: PHF8, KDM5C, ZNF711, ARX, BDNF, SYN1, SCN2A

Caption: KDM5C is a SAHA-sensitive marker of a druggable pathway damaged in NDDs. (A) Model of the KDM5C-related pathway damaged in NDDs. Mutations in genes encoding the transcription regulators ARX (1.), ZNF711 (2.) and PHF8 (3.) damage the KDM5C transcription, which protein in turn, through a defective H3K4me3 demethylation process (4.), causes a lack of repression of Bdnf, Scn2a, and Syn1 (5.). Treatment with SAHA restores KDM5C activity and consequently the downstream signalling (6.). (B) In Arx-KO/Kdm5C-depleted cells, SAHA ameliorates neuronal maturation during in vitro differentiation (1.). In alr-1(KO)/rbr-2-depleted animals, the SAHA exposure during early stage of development rescues touch sensitivity deficit and ameliorates VDs maturation (2.).
Paper: Histone demethylase KDM5C is a SAHA-sensitive central hub at the crossroads of transcriptional axes involved in multiple neurodevelopmental disorders. Loredana Poeta, et al. Hum Mol Genet. 2019 Dec 15;28(24):4089-4102. PMC7002875, F8
Pathway figure: KDM5C is a SAHA-sensitive marker of a druggable pathway damaged in NDDs
